MNXR199092: 8-amino-7-oxononanoate carboxylating dehydrogenase

Reaction: NADH + (7R,8S)-8-amino-7-(carboxyamino)nonanoate + 2 H(+) + [Protein]-(S)-2-amino-6-oxohexanoate = CO2 + [Protein]-N6-[(2S,3R)-2-amino-8-carboxyoctan-3-yl]-L-lysine + NAD(+) + H2O
Mass and charge balanced.
Compounds:
- NADH (MNXM10; chebi:57945), C21H27N7O14P2, charge -2, SMILES NC(=O)C1=CN([C@@H]2O[C@H](COP(=O)([O-])OP(=O)([O-])OC[C@H]3O[C@@H](N4C=NC5=C4N=CN=C5N)[C@H](O)[C@@H]3O)[C@@H](O)[C@H]2O)C=CC1
- (7R,8S)-8-amino-7-(carboxyamino)nonanoate (MNXM1114753; chebi:149470), C10H19N2O4, charge -1, SMILES C[C@H]([NH3+])[C@@H](CCCCCC(=O)[O-])NC(=O)[O-]
- H(+) (MNXM1; mnx:PROTON), H, charge 1, SMILES [H+]
- [Protein]-(S)-2-amino-6-oxohexanoate (MNXM730446; keggC:C03531), C7H10N2O3*2, charge 0, SMILES [*]NC(=O)[C@H](CCCC=O)NC([*])=O
- CO2 (MNXM13; chebi:16526), CO2, charge 0, SMILES O=C=O
- [Protein]-N6-[(2S,3R)-2-amino-8-carboxyoctan-3-yl]-L-lysine (MNXM1562505; keggC:C22465), C16H30N4O4*2, charge 0, SMILES [*]NC(=O)[C@H](CCCCN[C@H](CCCCCC(=O)O)[C@H](C)N)NC([*])=O
- NAD(+) (MNXM8; chebi:57540), C21H26N7O14P2, charge -1, SMILES NC(=O)C1=CC=C[N+]([C@@H]2O[C@H](COP(=O)([O-])OP(=O)([O-])OC[C@H]3O[C@@H](N4C=NC5=C4N=CN=C5N)[C@H](O)[C@@H]3O)[C@@H](O)[C@H]2O)=C1
- H2O (WATER; mnx:WATER), H2O, charge 0, SMILES [H]O[H]
EC numbers: 2.6.1.121 (8-amino-7-oxononanoate carboxylating dehydrogenase)

The same reaction in each source database:
- KEGG R12953: [Protein]-N6-[(2S,3R)-2-amino-8-carboxyoctan-3-yl]-L-lysine + CO2 + H2O + NAD+ <=> (7R,8S)-8-Amino-7-(carboxyamino)nonanoate + [Protein]-(S)-2-amino-6-oxohexanoate + NADH + H+
